One subsystem of Sco-GEM, a genome-scale metabolic model of Streptomyces coelicolor A3(2): 1 reaction and 2 genes.
The model file names no subsystems; reactions are grouped by the subsystem or pathway that their identifiers have in BiGG, VMH, KEGG or MetaCyc, so a group may be only a fragment of its pathway.

1. amidase;acrylamide amidase, EC 3.5.1.4
   acrylamide + H2O → acrylate + Ammonium  (cytoplasm)
   Genes: G_SCO6344 [SCO6344] or G_SCO7601 [SCO7601]

Subsystem: Styrene degradation